Curated chemical-gene interactions, Comparative Toxicogenomics Database
Organism: Drosophila melanogaster

Interactions in context:
- SNI protein results in increased reduction of the compound (PMID 21167142)

Compound: 4-oxo-2-nonenal (MeSH C403894)
